Arylacetyl-CoA N-acyltransferase (UniProt O77512, BMDBP00955)

Organism: Bos taurus
Type: enzyme
EC: 2.3.1.192
General function: Involved in glycine N-acyltransferase activity
Specific function: Mitochondrial acyltransferase which transfers the acyl group to the N-terminus of glycine. Can conjugate a multitude of substrates to form a variety of N-acylglycines. Catalyzes the conjugation of arylacetic acids with glycine but does not have activity towards any alkyl-CoA.

Associated metabolites
Glycine